INTS10: pathway-derived functional interactions
Reactome functional interaction network. Organism: Homo sapiens.

INTS10 is acted on by [activation] PCF11, SSU72, SUPT4H1, SUPT5H.
INTS10 is acted on by [catalysis, same complex, shared input] CCNK, CCNT1, CCNT2, CDK7, CDK9, GTF2A1, GTF2A2, GTF2B, GTF2E1, GTF2E2, GTF2F1, GTF2F2, POLR2A, POLR2B, POLR2C, POLR2D, POLR2E, POLR2F, POLR2G, POLR2H, POLR2I, POLR2J, POLR2K, POLR2L, POU2F1, POU2F2, RPAP2, RPRD1A, RPRD1B, RPRD2, SNAPC1, SNAPC2, SNAPC3, SNAPC4, SNAPC5, SP1, TAF11, TAF13, TAF5, TAF6, TAF8, TAF9, TBP, ZNF143.
INTS10 is functionally linked, without direction, to [same complex, shared input] ELL, ELL2, ELL3, ICE1, ICE2, NCBP1, NCBP2, PHAX, SRRT, ZC3H8.
INTS10 is functionally linked, without direction, to [same complex] INTS1, INTS11, INTS12, INTS13, INTS14, INTS2, INTS3, INTS4, INTS5, INTS6, INTS7, INTS8, INTS9, NABP1, NABP2.